One subsystem of Casini2022 - genome scale metabolic model (iMTD22IC) of Methanothermobacter thermautotrophicus Delta H (BioModels MODEL2211290001), a genome-scale metabolic model of Methanothermobacter thermautotrophicus str. Delta H: 2 reactions and 1 gene.

1. EgsA: Glycerol-1-phosphate dehydrogenase (NADH), EC 1.1.1.261
   Glycerone phosphate, Dihydroxyacetone phosphate + Intracellular proton, H+_c + NADH → NAD+ + glycerol 1-phosphate, Glycerol-3-phosphate  (cytosol)
   Genes: ISG35_02815

2. EgsA: Glycerol-1-phosphate dehydrogenase (NADPH), EC 1.1.1.261
   Glycerone phosphate, Dihydroxyacetone phosphate + Intracellular proton, H+_c + NADPH → NADP+, coenzyme II + glycerol 1-phosphate, Glycerol-3-phosphate  (cytosol)
   Genes: ISG35_02815

Subsystem: Glycerol-1-Phosphate Biosynthesis, Lipid Biosynthesis